# GW842166
Type: synthetic organic

Targets:
1. CB2 receptor [Cnr2] (agonist; pEC50 7.0; rat; PMID 17084082)
2. CB2 receptor [CNR2] (agonist; pEC50 7.2; human; PMID 17084082)